Relations of Homo sapiens 17beta-estradiol 3-glucosiduronic acid in Recon X, through Pathway Commons
Pathway Commons derived these pairs by rule from the database's reactions. Any PMIDs belong to those reactions, and may not test the pair.

17beta-estradiol 3-glucosiduronic acid is produced from 17beta-estradiol [PMID 9295054, 15117964]; UDP-alpha-D-glucuronate(3-) [PMID 9295054, 15117964].